FR 173657
Rattus norvegicus, Comparative Toxicogenomics Database, MeSH C105311

Interactions in context:
- FR 173657 binds to and results in decreased activity of BDKRB2 protein (PMID 10666510)
